Candidate Homo sapiens genes, from OCR of the figure and alias matching: GAPDH, CR1, FH, CD86, IL33, CTSL, MTOR

Caption: Role of complement in physiology. (A) Protection of host cells against complement. Complement AP is permanently activated and deposits C3b molecules to any surface. On host cells, these C3b molecules are rapidly inactivated by different membrane expressed or plasma complement regulators. (B) Immunologically silent clearance of apoptotic cells. Limited complement activation occurs on apoptotic cells. C1q recognizes “eat-me” signals on the surface of dying cells. It serves as a bridging molecule, facilitating the phagocytosis by dendritic cells or macrophages. Uptake of C1q-opsinized cargo induces an anti-inflammatory program, increased expression of immunological checkpoint molecules, and prevents up-regulation of maturation markers. iC3b on apoptotic cells interacts with CR3 on phagocytes and induces anti-inflammatory response. (C) Complement in human T cell homeostasis. Cathepsin L cleaves C3 intracellularly, generating C3a and C3b. C3a binds on C3aR, expressed in the lysosomes, and stimulates mTOR signaling pathway. This signaling is important for the cell survival in resting state.
Paper: Complement System Part II: Role in Immunity. Nicolas S. Merle, et al. Front Immunol. 2015;6:257. PMC4443744, F2
Pathway figure: Role of complement in physiology
